MNXR157298: FAD 22

Reaction: Pentadecanoyl-CoA (MNXM1093933) + FAD (MNXM1364149) + CoA (MNXM727276) + NAD(+) (MNXM8) = Tridecanoyl-CoA (MNXM1094302) + NADH (MNXM10) + acetyl-CoA (MNXM1104266) + FADH2 (MNXM1105762)
Not balanced or not checked.
Compounds:
- Pentadecanoyl-CoA (MNXM1093933; biggM:pentdcoa)
- FAD (MNXM1364149; chebi:57692), C27H33N9O15P2, charge 0, SMILES CC1=CC2=C(C=C1C)N(C[C@H](O)[C@H](O)[C@H](O)COP(=O)(O)OP(=O)(O)OC[C@H]1O[C@@H](N3C=NC4=C3N=CN=C4N)[C@H](O)[C@@H]1O)C1=NC(=O)NC(=O)C1=N2
- CoA (MNXM727276; chebi:57287), C21H32N7O16P3S, charge -4, SMILES CC(C)(COP(=O)([O-])OP(=O)([O-])OC[C@H]1O[C@@H](N2C=NC3=C2N=CN=C3N)[C@H](O)[C@@H]1OP(=O)([O-])[O-])[C@@H](O)C(=O)NCCC(=O)NCCS
- NAD(+) (MNXM8; chebi:57540), C21H26N7O14P2, charge -1, SMILES NC(=O)C1=CC=C[N+]([C@@H]2O[C@H](COP(=O)([O-])OP(=O)([O-])OC[C@H]3O[C@@H](N4C=NC5=C4N=CN=C5N)[C@H](O)[C@@H]3O)[C@@H](O)[C@H]2O)=C1
- Tridecanoyl-CoA (MNXM1094302; biggM:trdcalcoa)
- NADH (MNXM10; chebi:57945), C21H27N7O14P2, charge -2, SMILES NC(=O)C1=CN([C@@H]2O[C@H](COP(=O)([O-])OP(=O)([O-])OC[C@H]3O[C@@H](N4C=NC5=C4N=CN=C5N)[C@H](O)[C@@H]3O)[C@@H](O)[C@H]2O)C=CC1
- acetyl-CoA (MNXM1104266; chebi:57288), C23H34N7O17P3S, charge -4, SMILES CC(=O)SCCNC(=O)CCNC(=O)[C@H](O)C(C)(C)COP(=O)([O-])OP(=O)([O-])OC[C@H]1O[C@@H](N2C=NC3=C2N=CN=C3N)[C@H](O)[C@@H]1OP(=O)([O-])[O-]
- FADH2 (MNXM1105762; chebi:58307), C27H33N9O15P2, charge -2, SMILES CC1=CC2=C(C=C1C)N(C[C@H](O)[C@H](O)[C@H](O)COP(=O)([O-])OP(=O)([O-])OC[C@H]1O[C@@H](N3C=NC4=C3N=CN=C4N)[C@H](O)[C@@H]1O)C1=C(N2)C(=O)NC(=O)N1

The same reaction in each source database:
- BiGG FAD_22 (FAD 22): Acetyl-CoA + Flavin adenine dinucleotide reduced + Nicotinamide adenine dinucleotide - reduced + Tridecanoyl-CoA = Coenzyme A + Flavin adenine dinucleotide oxidized + Nicotinamide adenine dinucleotide + Pentadecanoyl-CoA
